tripartite motif-containing protein 24
KEGG ortholog K08881
Symbol: TRIM24, TIF1A
EC: 2.3.2.27

Functional classification
- KEGG Orthology (KO) > Brite Hierarchies > Protein families: metabolism > Protein kinases
- KEGG Orthology (KO) > Brite Hierarchies > Protein families: genetic information processing > Ubiquitin system
- Enzymes > 2. Transferases > 2.3  Acyltransferases > 2.3.2  Aminoacyltransferases > 2.3.2.27  RING-type E3 ubiquitin transferase
- Protein kinases > Serine/threonine kinases: Other > TIF1 family [OT]
- Ubiquitin system > Ubiquitin ligases (E3) > Single Ring-finger type E3 > TRIM/RBCC proteins

Genes in model organisms
- Homo sapiens (human): TRIM24
- Mus musculus (house mouse): Trim24
- Rattus norvegicus (rat): Trim24
- Danio rerio (zebrafish): trim24

References
- Teyssier C et al. Transcriptional intermediary factor 1alpha mediates physical interaction and functional synergy between the coactivator-associated arginine methyltransferase 1 and glucocorticoid receptor-interacting protein 1 nuclear receptor coactivators. Mol Endocrinol 20:1276-86 (2006) doi:10.1210/me.2005-0393
